MNXR163508: protoheme,donor:oxygen oxidoreductase (biliverdin-IX-beta-forming)

Reaction: biliverdin IXbeta + Fe(2+) + CO + 3 Acceptor + 3 H2O = 3 Reduced acceptor + heme b + 3 O2
Not balanced or not checked.
Compounds:
- biliverdin IXbeta (MNXM1100685; chebi:136509), C33H32N4O6, charge -2, SMILES C=CC1=C(/C=C2\NC(=O)C(C=C)=C2C)NC(/C=C2\N=C(/C=C3\NC(=O)C(C)=C3CCC(=O)[O-])C(CCC(=O)[O-])=C2C)=C1C
- Fe(2+) (MNXM1370983; chebi:29033), Fe, charge 2, SMILES [Fe+2]
- CO (MNXM726637; chebi:17245), CO, charge 0, SMILES [C-]#[O+]
- Acceptor (MNXM8975; keggC:C00028)
- H2O (WATER; mnx:WATER), H2O, charge 0, SMILES [H]O[H]
- Reduced acceptor (MNXM1102419; keggC:C00030)
- heme b (MNXM249; chebi:60344), C34H30FeN4O4, charge -2, SMILES C=CC1=C(C)C2=CC3=C(C=C)C(C)=C4C=C5C(C)=C(CCC(=O)[O-])C6=[N+]5[Fe-2]5(N7C(=CC1=[N+]25)C(C)=C(CCC(=O)[O-])C7=C6)N43
- O2 (MNXM735438; chebi:15379), O2, charge 0, SMILES O=O
EC numbers: 1.14.99.58 (heme oxygenase (biliverdin-IX-beta and delta-forming))

The same reaction in each source database:
- KEGG R11817 (protoheme,donor:oxygen oxidoreductase (biliverdin-IX-beta-forming)): Heme + 3 Reduced acceptor + 3 Oxygen <=> Biliverdin-IX-beta + CO + Fe2+ + 3 Acceptor + 3 H2O
